Regulon: Fur regulon
Species: Staphylococcus carnosus subsp. carnosus TM300
Database: RegPrecise 3
Biological process: Iron homeostasis
Effector: Iron ion, (Fe2+)
Regulator family: FUR
Regulator locus tag: Sca_1124
Regulog: Fur - Staphylococcaceae
Regulator type: Transcription factor
Regulation mode: repressor
Size: 28 genes in 14 operons
Method: comparative genomics reconstruction; positions are relative to the first gene's start codon

Regulated operons:
Operon fhuA-fhuB-fhuG
  Site: TATGATAATGATTATCAAT at -222 (score 6.4)
  fhuA (Sca_0295): ferrichrome transport ATP-binding protein FhuA
  fhuB (Sca_0296): ferrichrome transport permease
  fhuG (Sca_0297): ferrichrome transport permease FhuG
Operon feoA-feoB
  Site: ATTGATAATAATAATCAAT at -51 (score 6.2)
  feoA (Sca_2028): putative ferrous iron transport protein A
  feoB (Sca_2029): putative ferrous iron transport protein B
Operon efeO-efeB-efeU
  Site: ATTGATAACGATTATCAAT at -69 (score 6.6)
  efeO (Sca_2215): Ferrous iron transport periplasmic protein EfeO
  efeB (Sca_2214): Ferrous iron transport peroxidase EfeB
  efeU (Sca_2213): Ferrous iron transport permease EfeU
Operon citB
  Site: ATTGAAAACAATTCTCAAT at -190 (score 5.6)
  citB (Sca_0991): aconitate hydratase
Operon arlR-arlS
  Sites: ATTGATAATCATTTTCAAG at -185 (score 5.9); ATTGATAATGATTGTCAAT at -152 (score 6.2)
  arlR (Sca_1060): response regulator ArlR
  arlS (Sca_1059): signal transduction histidine kinase ArlS
Operon yfmC-yfmD-yfmE
  Site: AATGAGAATCGTTATCAAT at -192 (score 6.1)
  yfmC (Sca_1680): iron(III) dicitrate ABC transporter binding protein
  yfmD (Sca_1679): iron(III) dicitrate ABC transporter permease component
  yfmE (Sca_1678): iron(III) dicitrate ABC transporter permease component
Operon trxB
  Site: GTTGAGAATAATTTTCAAT at -58 (score 5.3)
  trxB (Sca_1872): ferredoxin--NADP reductase
Operon tatA-tatC
  Site: ATTGATAATCTTTATCATT at -63 (score 6.2)
  tatA (Sca_2211a): putative sec-independent protein translocase
  tatC (Sca_2212): putative sec-independant protein translocase
Operon sstA-sstB-sstC-sstD
  Site: AGTGATAATGATTATCAGT at -78 (score 6.2)
  sstA (Sca_0381): putative siderophore ABC transporter permease
  sstB (Sca_0382): putative siderophore ABC transporter permease
  sstC (Sca_0383): putative siderophore ABC transporter ATP-binding protein
  sstD (Sca_0384): homolog of lipoprotein SstD
Operon SA1982-iucC-SA1980
  Site: AATGATAATCATTATCAAT at -42 (score 6.8)
  SA1982 (Sca_1683): putative permease of the major facilitator superfamily
  iucC (Sca_1682): putative aerobactin biosynthesis protein, IucA/IucC family
  SA1980 (Sca_1681): putative amino acid racemase
Operon SA0757
  Site: AATGATAATGATTATCATT at -39 (score 6.7)
  SA0757 (Sca_0449): putative NAD(P)H nitroreductase
Operon iucB
  Site: ATTGATAATGATTATCATT at -83 (score 6.8)
  iucB (Sca_1684): putative aerobactin biosynthesis protein, IucA/IucC family
Operon isdG
  Site: ATTGAGAATAATTATCATT at -144 (score 6.2)
  isdG (Sca_0030): heme-degrading monooxygenase IsdG (Iron-regulatedsurface determinant isdG) (Iron-responsive surface determinant isdG)(Heme oxygenase)
Operon fhuD2
  Site: AATGATAATCGTTTTCAAT at -36 (score 6.1)
  fhuD2 (Sca_1778): ferric hydroxamate binding protein of ABC transporter
